MNXR133221: peroxidase

Reaction: phloretate + H2O2 = Acceptor + 2 H2O
Not balanced or not checked.
EC numbers: 1.11.1.7 (peroxidase)

The same reaction in each source database:
- SABIO-RK 7137: H2O2 + Phloretate = 2 H2O + Oxidized donor
